# Sabinene
KEGG compound C16777
Also called: Sabinen

## Properties
- Formula: C10H16
- Exact mass: 136.1252
- Mol weight: 136.23

## Classification
- Lipids > PR  Prenol lipids > PR01 Isoprenoids > PR0102 C10 isoprenoids (monoterpenes) > PR010212 Bicyclic monoterpenoids
- Phytochemical compounds > Terpenoids > Monoterpenoids (C10) > Cyclic monoterpenes

## Cross-references
- CAS: 3387-41-5
- PubChem: 96023301
- KNApSAcK: C00031258
- NIKKAJI: J7.728C
